# EVC
Organism: Homo sapiens
Identifier: P57679
Protein name: EvC complex member EVC

Regulation collected from pathway and interaction resources:
1. SMO (Protein smoothened) activates EVC [SignaLink3; PMID 22986504]
2. AR (Androgen receptor) regulates transcription of EVC [HTRIdb; PMID 20610535]

Intercellular roles and location: intracellular, plasma membrane, plasma membrane transmembrane, transmembrane, transmembrane predicted
SignaLink pathways: Hedgehog